Cholesterol transport between MOM & MIM by STAR (Human)
Organism: Homo sapiens
Type: Gene Ontology causal activity model
Gene products: STAR

Activities:
1. cholesterol transfer activity, enabled by STAR [experimental: PMID 12530629]
   cholesterol (located in mitochondrial outer membrane) => cholesterol (located in mitochondrial inner membrane) [PMID 7761400]
   occurs in: mitochondrial outer membrane [PMID 12530629]
   part of: intracellular cholesterol transport (part of glucocorticoid biosynthetic process) [PMID 12530629]